One subsystem of iACB23LX: Novel high-quality model of A. baumannii ATCC 17978 (BioModels MODEL2309120001), a genome-scale metabolic model of Acinetobacter baumannii ATCC 17978: 25 reactions and 18 genes.

1. 4-Aminobutyraldehyde:NAD+ oxidoreductase, EC 1.2.1.3
   4-Aminobutanal + H2O + Nicotinamide adenine dinucleotide phosphate <-> 4-Aminobutanoate + 2 H+ + Nicotinamide adenine dinucleotide phosphate - reduced  (cytosol)
   Genes: YP_001083991.1 or YP_001085131.1 or YP_001085472.1
   Rhea 30803, 30804; KEGG R01986; MetaNetX MNXR94991

2. Aminobutyraldehyde dehydrogenase, EC 1.2.1.-, 1.2.1.19, 1.2.1.3
   4-Aminobutanal + H2O + Nicotinamide adenine dinucleotide -> 4-Aminobutanoate + 2 H+ + Nicotinamide adenine dinucleotide - reduced  (cytosol)
   Genes: YP_001083991.1 or YP_001084121.1 or YP_001085131.1 or YP_001085472.1
   Rhea 19105, 19106; KEGG R02549; MetaNetX MNXR95191

3. Adenosylmethionine decarboxylase, EC 4.1.1.50
   S-Adenosyl-L-methionine + H+ -> S-Adenosylmethioninamine + CO2  (cytosol)
   Rhea 15981, 15982; KEGG R00178; MetaNetX MNXR95455

4. Spermidine synthase, EC 2.5.1.16
   S-Adenosylmethioninamine + Putrescine -> 5-Methylthioadenosine + H+ + Spermidine  (cytosol)
   Rhea 12721, 12722; KEGG R01920; MetaNetX MNXR95860

5. L Arginine pyruvate transaminase, EC 2.6.1.84
   L-Arginine + Pyruvate <-> 2-Oxoarginine + L-Alanine  (cytosol)
   Rhea 13833, 13834; KEGG R08197; MetaNetX MNXR96038

6. Arginine succinyltransferase, EC 2.3.1.109
   L-Arginine + Succinyl-CoA -> Coenzyme A + H+ + N2-Succinyl-L-arginine  (cytosol)
   Genes: YP_001084125.1 or YP_001086130.2
   Rhea 15185, 15186; KEGG R00832; MetaNetX MNXR96115

7. Succinylarginine dihydrolase, EC 3.5.3.23
   2 H2O + 2 H+ + N2-Succinyl-L-arginine -> CO2 + 2 Ammonium + N2-Succinyl-L-ornithine  (cytosol)
   Genes: YP_001086128.2
   Rhea 19533, 19534; KEGG R04189; MetaNetX MNXR104239

8. Succinylornithine transaminase, EC 2.6.1.81
   2-Oxoglutarate + N2-Succinyl-L-ornithine -> L-Glutamate + N2-Succinyl-L-glutamate 5-semialdehyde  (cytosol)
   Genes: YP_001086131.1
   Rhea 16953, 16954; KEGG R04217; MetaNetX MNXR104477

9. Glutamate 5-kinase, EC 2.7.2.11
   ATP + L-Glutamate -> ADP + L-Glutamate 5-phosphate  (cytosol)
   Genes: YP_001085517.2
   Rhea 14877, 14878; KEGG R00239; MetaNetX MNXR100277

10. Glutamate-5-semialdehyde dehydrogenase, EC 1.2.1.41
   L-Glutamate 5-phosphate + H+ + Nicotinamide adenine dinucleotide phosphate - reduced -> L-Glutamate 5-semialdehyde + Nicotinamide adenine dinucleotide phosphate + Phosphate  (cytosol)
   Genes: YP_001083544.1
   Rhea 19541, 19542; KEGG R03313; MetaNetX MNXR99896

11. L-glutamate 5-semialdehyde dehydratase (spontaneous)
   L-Glutamate 5-semialdehyde -> 1-Pyrroline-5-carboxylate + H2O + H+  (cytosol)
   Genes: none (spontaneous)
   Rhea 28234, 28235; KEGG R03314; MetaNetX MNXR99897

12. 1-pyrroline-5-carboxylate dehydrogenase, EC 1.2.1.88, 1.5.1.12
   1-Pyrroline-5-carboxylate + 2 H2O + Nicotinamide adenine dinucleotide -> L-Glutamate + H+ + Nicotinamide adenine dinucleotide - reduced  (cytosol)
   Genes: YP_001084557.1
   Rhea 16417, 16418; KEGG R00707; MetaNetX MNXR102301

13. Pyrroline-5-carboxylate reductase, EC 1.5.1.2
   1-Pyrroline-5-carboxylate + 2 H+ + Nicotinamide adenine dinucleotide phosphate - reduced -> Nicotinamide adenine dinucleotide phosphate + L-Proline  (cytosol)
   Genes: YP_001083661.1 or YP_001084260.1
   Rhea 14109, 14110; KEGG R01251; MetaNetX MNXR102302

14. Proline dehydrogenase, EC 1.5.-.-, 1.5.99.8
   Flavin adenine dinucleotide oxidized + L-Proline -> 1-Pyrroline-5-carboxylate + Flavin adenine dinucleotide reduced + 3 H+  (cytosol)
   Genes: YP_001084557.1
   Rhea 26124, 26125; KEGG R10507; MetaNetX MNXR103187

15. Pyrroline-5-carboxylate reductase(nadh), EC 1.5.1.2, 1.5.99.8
   1-Pyrroline-5-carboxylate + 2 H+ + Nicotinamide adenine dinucleotide - reduced -> Nicotinamide adenine dinucleotide + L-Proline  (cytosol)
   Genes: YP_001083661.1 or YP_001084260.1
   Rhea 14105, 14106; KEGG R01248; MetaNetX MNXR102303

16. Succinylglutamic semialdehyde dehydrogenase, EC 1.2.1.71
   H2O + Nicotinamide adenine dinucleotide + N2-Succinyl-L-glutamate 5-semialdehyde -> 2 H+ + Nicotinamide adenine dinucleotide - reduced + N2-Succinyl-L-glutamate  (cytosol)
   Genes: YP_001086129.1
   Rhea 10812, 10813; KEGG R05049; MetaNetX MNXR104368

17. Succinylglutamate desuccinylase, EC 3.5.1.96
   H2O + N2-Succinyl-L-glutamate -> L-Glutamate + Succinate  (cytosol)
   Genes: YP_001086127.1
   Rhea 15169, 15170; KEGG R00411; MetaNetX MNXR104362

18. L hydroxyproline reductase  NADP, EC 1.5.1.12, 1.5.1.2
   L 1 Pyrroline 3 hydroxy 5 carboxylate + 2 H+ + Nicotinamide adenine dinucleotide phosphate - reduced <-> Trans 4 Hydroxy L proline + Nicotinamide adenine dinucleotide phosphate  (cytosol)
   KEGG R03293; MetaNetX MNXR100699

19. Ornithine Decarboxylase, EC 4.1.1.17
   H+ + Ornithine -> CO2 + Putrescine  (cytosol)
   Genes: YP_001085590.1
   Rhea 22964, 22965; KEGG R00670; MetaNetX MNXR102209

20. Putrescine acetyltransferase, EC 2.3.1.57
   Acetyl-CoA + Putrescine -> N Acetylputrescine + Coenzyme A + H+  (cytosol)
   Genes: YP_001084348.1
   Rhea 25181, 25182; KEGG R01154; MetaNetX MNXR103335

21. N acetylputrescine oxygen oxireductase  deaminating, EC 1.4.3.4
   N Acetylputrescine + H2O + O2 -> Hydrogen peroxide + N4 Acetylaminobutanal + Ammonium  (cytosol)
   KEGG R04025; MetaNetX MNXR95900

22. N4 AcetylaminobutanalNAD oxidoreductase, EC 1.2.1.3
   H2O + N4 Acetylaminobutanal + Nicotinamide adenine dinucleotide -> 4 Acetamidobutanoate + 2 H+ + Nicotinamide adenine dinucleotide - reduced  (cytosol)
   Genes: YP_001083991.1 or YP_001085131.1 or YP_001085472.1
   Rhea 31231, 31232; KEGG R05050; MetaNetX MNXR101805

23. 4 acetamidobutyrate deacetylase, EC 3.5.1.63
   4 Acetamidobutanoate + H2O -> 4-Aminobutanoate + Acetate  (cytosol)
   Rhea 15897, 15898; KEGG R01987; MetaNetX MNXR95134

24. L-1-pyrroline-3-hydroxy-5-carboxylate dehydrogenase, EC 1.2.1.88, 1.5.1.12
   L 1 Pyrroline 3 hydroxy 5 carboxylate + 2 H2O + Nicotinamide adenine dinucleotide -> L erythro 4 Hydroxyglutamate + H+ + Nicotinamide adenine dinucleotide - reduced  (cytosol)
   Genes: YP_001084557.1
   Rhea 31155, 31156; KEGG R04444; MetaNetX MNXR102616

25. rxn05124
   Gamma-glutamyl-putresci_c + H2O + O2 -> Gamma-glutamyl-gamma-butyraldehy_c + Ammonia + Hydrogen peroxide  (cytosol)
   Genes: YP_001084116.1
   KEGG R07415

Subsystem: Arginine and proline metabolism